EC 1.13.11.2: catechol 2,3-dioxygenase (BRENDA) (part 7 of 7)
Reaction: catechol + O2 = 2-hydroxymuconate-6-semialdehyde

Renaturation:
- inactivation of XylE enzyme by 4-methylcatechol results in oxidation of the active site iron to a high spin ferric state. Soluble [2Fe-2S] ferredoxin protein XylT reactivates XylE through reduction of the iron atom in the active site of the enzyme. XylE reactivation involves catalytic nonstoichiometric amounts of XylT; Pseudomonas putida [Hugo 1998]

Application:
- analysis (a highly sensitive microbial biosensor is constructed using the recombinant Escherichia coli BL21-C23O cell as bio-recognition element for catechol detection. Based on the synergistic effect of catechol 2,3-dioxygenase and nanoporous gold, the resulting microbial biosensor exhibits good performance for catechol detection with high sensitivity, strong anti-interference and good stability); Sphingobium yanoikuyae [Liu 2019]
- degradation (because of broad spectrum of dioxygenases types that Stenotrophomonas maltophilia KB2 can exhibit, this strain appears to be very powerful and useful tool in the biotreatment of wastewaters and in soil decontamination); Stenotrophomonas maltophilia [Guzik 2009]
- degradation (comparison of binding sites and affinities using substrates chlorsulfon and metsulfuron-methyl. Homoprotocatechuate 2,3-dioxygenase from Brevibacterium fuscum and Arthrobacter globiformis are more effective in binding than catechol 2,3-dioxygenase from Pseudomonas putida. B. fuscum and A. globiformis have more potential than P. putida to remediate chlorsulfuron and metsulfuronmethyl); Pseudomonas putida [Bauri 2022]
- degradation (strain is able to degrade a solution containing benzene, toluene, ethylbenzene, and xylene at 7% NaCl (w/v) and pH 9); Pseudomonas sp. HA10 [Hassan 2017]
- degradation (the enzyme can be used for bioremediation of oil-polluted sites); Pseudomonas aeruginosa, Acinetobacter calcoaceticus, Bacillus cereus, Achromobacter sp. [Olukunle 2015]
- degradation (the enzyme can be used for the biodegradation of crude oil); Pseudomonas putida [Xie 2014]
- environmental protection (C23O appears to be very powerful and useful tools in the biotreatment of wastewaters and soil decontamination); Variovorax sp. [Hupert-Kocurek 2013a]
- environmental protection (the enzyme also showed resistance to most of the metal ions, surfactants and organic solvents, being a promising biocatalyst for biodegradation of aromatic compounds in complex environments); Oceanimonas marisflavi [Li 2021]

Names used:
- Pseudomonas stutzeri NA1 has the nahH gene encoding extradiol catechol 2,3-dioxygenase [El-Sayed 2006]
- 2,3-dihydroxybenzenesulfonate 2,3-dioxygenase; Alcaligenes sp. [Junker 1994a]
- 3-sulfocatechol-2,3-dioxygenase; Alcaligenes sp. [Junker 1994a]
- 3SC23O; Alcaligenes sp. [Junker 1994a]
- A23O; Pseudomonas putida [Takeo 2007b]
- AtdB; Acinetobacter sp. [Takeo 2007a]
- BupB; Pseudomonas putida [Takeo 2007b]
- C2,3O; Pseudomonas stutzeri, Pseudomonas sp. HB01 [Siani 2006, Hassan 2014b]
- C23D; Pseudomonas putida, Saccharolobus solfataricus [Cao 2008, Comte 2013]
- C23o; Ralstonia pickettii, Pseudomonas mendocina, Pseudomonas sp., Comamonas sp., Saccharolobus solfataricus, Pseudomonas putida, Alcaligenes faecalis, uncultured bacterium, Variovorax sp., Stenotrophomonas maltophilia, Sulfolobus acidocaldarius, Planococcus sp. (in: Bacteria), Planococcus sp. S5, Pseudomonas sp. HA14, Pseudomonas sp. HA10, Pseudomonas sp. HA12, Pseudomonas aeruginosa, Acinetobacter calcoaceticus, Bacillus cereus, Achromobacter sp., Sphingobium yanoikuyae, Pseudomonas songnenensis, Thauera sp. K11 [Kukor 1991, Merimaa 2006, Tsirogianni 2005, He 2007, Chae 2007, Zhou 2007, Wei 2009, Zhu 2008, Lillis 2010, Huang 2010, George 2011, Tancsics 2010, Hupert-Kocurek 2013a, Wojcieszynska 2013, Sokolova 2013, Hupert-Kocurek 2013b, Hupert-Kocurek 2014a, Xie 2014, Hassan 2018, Hupert-Kocurek 2015, Olukunle 2015, Hupert-Kocurek 2014b, Liu 2019, Zhao 2019, Xi 2018]
- C23O-2G; Rhodococcus sp. 2G [Zeng 2020]
- C23O1; Burkholderia sp. HA-OP24 [Hassan 2014a]
- C23O1 (isoform); uncultured bacterium [Guo 2015]
- C23O2; Pseudomonas sp. HA-OP22 [Hassan 2014a]
- C23O2 (isoform); uncultured bacterium [Guo 2015]
- C23Os; Halalkalibacterium ligniniphilum [Adewale 2021]
- CatE; Bacillus subtilis [Chi 2010]
- catechol 2,3 dioxygenase; Pseudomonas sp. HB01 [Hassan 2014b]
- catechol 2,3-dioxygenase; Ralstonia pickettii, Pseudomonas putida, Alcaligenes faecalis, Stenotrophomonas maltophilia, Sphingobium scionense [Kukor 1991, Cao 2008, Zhu 2008, Guzik 2009, Muthu 2018]
- catechol-2,3-dioxygenase; Pseudomonas sp., Pseudomonas putida [Wei 2009]
- CbzE; Pseudomonas putida [Mars 1999]
- CD-2,3; Pseudomonas sp. [Kim 2007]
- ECDO; Geobacillus stearothermophilus [Sugimoto 2006]
- extradiol dioxygenase MhpB; Escherichia coli [Brivio 2009]
- Extradiol-cleaving catecholic dioxygenase; Geobacillus stearothermophilus [Sugimoto 2006]
- meta-cleavage dioxygenase; Rhodococcus sp. [Kim 2005]
- metapyrocatechase; Pseudomonas putida [Ishida 2004]
- PheB (one of the XylE-group enzyms); Geobacillus stearothermophilus [Sugimoto 2006]
- Saci_2295 (locus name); Sulfolobus acidocaldarius [Sokolova 2013]
- SSO1223 (locus name); Saccharolobus solfataricus [Izzo 2005]
- SsoC2,3O; Saccharolobus solfataricus [Izzo 2005]
- ssol_2912; Saccharolobus solfataricus [Comte 2013]
- tbuE; Ralstonia pickettii [Kukor 1991]
- TdnC; Pseudomonas putida [Mars 1999]
- TodE; Pseudomonas putida [George 2011]
- XylE; Pseudomonas putida, Sphingobium scionense [Inoue 1995, Hugo 1998, Muthu 2018, Bauri 2022]
- XylE (one extradiol-cleaving catecholic dioxygenases group); Geobacillus stearothermophilus [Sugimoto 2006]

Organism:
- ZD 4-3; Pseudomonas aeruginosa [Chen 2004]

References:
[Kukor 1991] Kukor, J.J.; Olsen, R.H. Genetic organization and regulation of a meta cleaveage pathway for catechols produced from catabolism of toluene, benzene, phenol, and cresols by Pseudomonas pickettii PKO1 (1991), J. Bacteriol., 173, 4587-4594.
[Junker 1994a] Junker, F.; Field, J.A.; Bangerter, F.; Ramsteiner, K.; Kohler, H.P.; Joannou, C.L.; Mason, J.R.; Leisinger, T.; Cook, A.M. Oxygenation and sponataneous deamination of 2-aminobenzenesulphonic acid in Alcaligenes sp. strain O-1 with subsequent meta ring cleavage and spontaneous desulphonation to 2-hydroxymuconic acid (1994), Biochem. J., 300, 429-436.
[Inoue 1995] Inoue, J.; Shaw, J.P.; Rekik, M.; Harayama, S. Overlapping substrate specificities of benzaldehyde dehydrogenase (the xylC gene product) and 2-hydroxymuconic semialdehyde dehydrogenase (the xylG gene product) encoded by TOL plasmid pWW0 of Pseudomonas putida (1995), J. Bacteriol., 177, 1196-1201.
[Kim 2005] Kim, D.; Chae, J.C.; Jang, J.Y.; Zylstra, G.J.; Kim, Y.M.; Kang, B.S.; Kim, E. Functional characterization and molecular modeling of methylcatechol 2,3-dioxygenase from o-xylene-degrading Rhodococcus sp. strain DK17 (2005), Biochem. Biophys. Res. Commun., 326, 880-886.
[Ishida 2004] Ishida, T.; Tanaka, H.; Horiike, K. Quantitative structure-activity relationship for the cleavage of C3/C4-substituted catechols by a prototypal extradiol catechol dioxygenase with broad substrate specificity (2004), J. Biochem., 135, 721-730.
[Chen 2004] Chen, Y.X.; Liu, H.; Zhu, L.C.; Jin, Y.F. Cloning and characterization of a chromosome-encoded catechol 2,3-dioxygenase gene from Pseudomonas aeruginosa ZD 4-3 (2004), Mikrobiologiya, 73, 802-809.
[Sugimoto 2006] Sugimoto, K.; Matsufuzi, K.; Ohnuma, H.; Senda, M.; Fukuda, M.; Senda, T. Crystallization and preliminary crystallographic analysis of the catechol 2,3-dioxygenase PheB from Bacillus stearothermophilus BR219 (2006), Acta Crystallogr. Sect. F, F62, 125-127.
[El-Sayed 2006] El-Sayed, W.S. Molecular cloning of gene nahH encoding extradiol-type dioxygenase from the NAH plasmid of Pseudomonas stutzeri NA1 (2006), Ann. Microbiol., 56, 89-95.
[Merimaa 2006] Merimaa, M.; Heinaru, E.; Liivak, M.; Vedler, E.; Heinaru, A. Grouping of phenol hydroxylase and catechol 2,3-dioxygenase genes among phenol- and p-cresol-degrading Pseudomonas species and biotypes (2006), Arch. Microbiol., 186, 287-296.
[Tsirogianni 2005] Tsirogianni, E.; Aivaliotis, M.; Karas, M.; Tsiotis, G. Detection and characterisation of catechol 2,3-dioxygenase in an indigenous soil pseudomonad by MALDI-TOF MS using a column separation (2005), Biodegradation, 16, 181-186.
[Siani 2006] Siani, L.; Viggiani, A.; Notomista, E.; Pezzella, A.; Di Donato, A. The role of residue Thr249 in modulating the catalytic efficiency and substrate specificity of catechol-2,3-dioxygenase from Pseudomonas stutzeri OX1 (2006), FEBS J., 273, 2963-2976.
[He 2007] He, Z.; Parales, R.E.; Spain, J.C.; Johnson, G.R. Novel organization of catechol meta pathway genes in the nitrobenzene degrader Comamonas sp. JS765 and its evolutionary implication (2007), J. Ind. Microbiol. Biotechnol., 34, 99-104.
[Chae 2007] Chae, J.C.; Kim, E.; Bini, E.; Zylstra, G.J. Comparative analysis of the catechol 2,3-dioxygenase gene locus in thermoacidophilic archaeon Sulfolobus solfataricus strain 98/2 (2007), Biochem. Biophys. Res. Commun., 357, 815-819.
[Kim 2007] Kim, Y.M.; Park, K.; Kim, W.C.; Shin, J.H.; Kim, J.E.; Park, H.D.; Rhee, I.K. Cloning and characterization of a catechol-degrading gene cluster from 3,4-dichloroaniline degrading bacterium Pseudomonas sp. KB35B (2007), J. Agric. Food Chem., 55, 4722-4727.
[Mars 1999] Mars, A.E.; Kingma, J.; Kaschabek, S.R.; Reineke, W.; Janssen, D.B. Conversion of 3-chlorocatechol by various catechol 2,3-dioxygenases and sequence analysis of the chlorocatechol dioxygenase region of Pseudomonas putida GJ31 (1999), J. Bacteriol., 181, 1309-1318.
[Hugo 1998] Hugo, N.; Armengaud, J.; Gaillard, J.; Timmis, K.N.; Jouanneau, Y. A novel -2Fe-2S- ferredoxin from Pseudomonas putida mt2 promotes the reductive reactivation of catechol 2,3-dioxygenase. (1998), J. Biol. Chem., 273, 9622-9629.
[Zhou 2007] Zhou, Y.; Wei, J.; Jiang, T.; Gao, W.; Ma, Y.; Wei, D. Characterisation of a thermostable catechol-2,3-dioxygenase from phenanthrene-degrading Pseudomonas sp. strain ZJF08 (2007), Ann. Microbiol., 57, 503-508.
[Takeo 2007a] Takeo, M.; Nishimura, M.; Shirai, M.; Takahashi, H.; Negoro, S. Purification and characterization of catechol 2,3-dioxygenase from the aniline degradation pathway of Acinetobacter sp. YAA and its mutant enzyme, which resists substrate inhibition (2007), Biosci. Biotechnol. Biochem., 71, 1668-1675.
[Takeo 2007b] Takeo, M.; Nishimura, M.; Takahashi, H.; Kitamura, C.; Kato, D.; Negoro, S. Purification and characterization of alkylcatechol 2,3-dioxygenase from butylphenol degradation pathway of Pseudomonas putida MT4 (2007), J. Biosci. Bioeng., 104, 309-314.
[Cao 2008] Cao, B.; Geng, A.; Loh, K.C. Induction of ortho- and meta-cleavage pathways in Pseudomonas in biodegradation of high benzoate concentration: MS identification of catabolic enzymes (2008), Appl. Microbiol. Biotechnol., 81, 99-107.
[Wei 2009] Wei, J.; Zhou, Y.; Xu, T.; Lu, B. Rational design of catechol-2, 3-dioxygenase for improving the enzyme characteristics (2009), Appl. Biochem. Biotechnol., 162, 116-126.
[Brivio 2009] Brivio, M.; Schlosrich, J.; Ahmad, M.; Tolond, C.; Bugg, T.D. Investigation of acid-base catalysis in the extradiol and intradiol catechol dioxygenase reactions using a broad specificity mutant enzyme and model chemistry (2009), Org. Biomol. Chem., 7, 1368-1373.
[Zhu 2008] Zhu, C.; Zhang, L.; Zhao, L. Molecular cloning, genetic organization of gene cluster encoding phenol hydroxylase and catechol 2,3-dioxygenase in Alcaligenes faecalis IS-46 (2008), World J. Microbiol. Biotechnol., 24, 1687-1695.
[Guzik 2009] Guzik, U.; Gren, I.; Wojcieszynska, D.; Labuzek, S. Isolation and characterization of a novel strain of stenotrophomonas maltophilia possessing various dioxygenases for monocyclic hydrocarbon degradation (2009), Braz. J. Microbiol., 40, 285-291.
[Lillis 2010] Lillis, L.; Clipson, N.; Doyle, E. Quantification of catechol dioxygenase gene expression in soil during degradation of 2,4-dichlorophenol (2010), FEMS Microbiol. Ecol., 73, 363-369.
[Chi 2010] Chi, B.K.; Kobayashi, K.; Albrecht, D.; Hecker, M.; Antelmann, H. The paralogous MarR/DUF24-family repressors YodB and CatR control expression of the catechol dioxygenase CatE in Bacillus subtilis (2010), J. Bacteriol., 192, 4571-4581.
[Huang 2010] Huang, S.; Hsu, Y.; Wu, C.; Lynn, J.; Li, W. Thermal effects on the activity and structural conformation of catechol 2,3-dioxygenase from Pseudomonas putida SH1 (2010), J. Phys. Chem. B, 114, 987-992.
[George 2011] George, K.W.; Kagle, J.; Junker, L.; Risen, A.; Hay, A.G. Growth of Pseudomonas putida F1 on styrene requires increased catechol-2,3-dioxygenase activity, not a new hydrolase (2011), Microbiology, 157, 89-98.
[Tancsics 2010] Tancsics, A.; Szabo, I.; Baka, E.; Szoboszlay, S.; Kukolya, J.; Kriszt, B.; Marialigeti, K. Investigation of catechol 2,3-dioxygenase and 16S rRNA gene diversity in hypoxic, petroleum hydrocarbon contaminated groundwater (2010), Syst. Appl. Microbiol., 33, 398-406.
[Hupert-Kocurek 2013a] Hupert-Kocurek, K.; Saczynska, A.; Piotrowska-Seget, Z. Cadmium increases catechol 2,3-dioxygenase activity in Variovorax sp. 12S, a metal-tolerant and phenol-degrading strain (2013), Antonie van Leeuwenhoek, 104, 845-853.
[Wojcieszynska 2013] Wojcieszynska, D.; Hupert-Kocurek, K.; Guzik, U. Factors affecting activity of catechol 2,3-dioxygenase from 2-chlorophenol-degrading Stenotrophomonas maltophilia strain KB2 (2013), Biocatal. Biotransform., 31, 141-147.
[Sokolova 2013] Sokolova, A.; Huang, S.L.; Duff, A.; Gilbert, E.P.; Li, W.H. Correlation of thermostability and conformational changes of catechol 2,3-dioxygenases from two disparate micro-organisms (2013), Biophys. Chem., 180-181, 145-152.
[Hupert-Kocurek 2013b] Hupert-Kocurek, K.; Stawicka, A.; Wojcieszynska, D.; Guzik, U. Cloning and mutagenesis of catechol 2,3-dioxygenase Gene from the Gram-positive Planococcus sp. strain S5 (2013), J. Mol. Microbiol. Biotechnol., 23, 381-390.
[Comte 2013] Comte, A.; Christen, P.; Davidson, S.; Pophillat, M.; Lorquin, J.; Auria, R.; Simon, G.; Casalot, L. Biochemical, transcriptional and translational evidences of the phenol-meta-degradation pathway by the hyperthermophilic (2013), PLoS One, 8, e82397.
[Izzo 2005] Izzo, V.; Notomista, E.; Picardi, A.; Pennacchio, F.; di Donato, A. The thermophilic archaeon Sulfolobus solfataricus is able to grow on phenol (2005), Res. Microbiol., 156, 677-689.
[Hupert-Kocurek 2014a] Hupert-Kocurek, K.; Wojcieszynska, D.; Guzik, U. Altering substrate specificity of catechol 2,3-dioxygenase from Planococcus sp. strain S5 by random mutagenesis (2014), Acta Biochim. Pol., 61, 705-710 .
[Xie 2014] Xie, Y.; Yu, F.; Wang, Q.; Gu, X.; Chen, W. Cloning of catechol 2,3-dioxygenase gene and construction of a stable genetically engineered strain for degrading crude oil (2014), Indian J. Microbiol., 54, 59-64 .
[Hassan 2018] Hassan, H.A.; Aly, A.A. Isolation and characterization of three novel catechol 2,3-dioxygenase from three novel haloalkaliphilic BTEX-degrading Pseudomonas strains (2018), Int. J. Biol. Macromol., 106, 1107-1114 .
[Hupert-Kocurek 2015] Hupert-Kocurek, K.; Wojcieszylska, D.; Guzik, U.; Borowski, T. A single amino acid substitution within catalytically non-active N-terminal domain of catechol 2,3-dioxygenase (C23O) increases enzyme activity towards 4-chlorocatechol (2015), J. Mol. Catal. B, 122, 64-71 .
[Hassan 2014a] Hassan, H. Detection, cloning, and expression of catechol 2,3 dioxygenase genes from novel polychlorinated biphenyl (PCB) degraders (2014), Life Sci. J., 11, 353-360 .
[Hassan 2014b] Hassan, H.; Zein Eldein, A.; Rizk, N. Cloning and kinetic properties of Catechol 2,3-dioxygenase from novel alkaliphilic BTEX-degrading Pseudomonas sp. HB01 (2014), Life Sci. J., 11, 376-384 .
[Olukunle 2015] Olukunle, O.F.; Babajide, O.; Boboye, B. Effects of temperature and ph on the activities of catechol 2,3-dioxygenase obtained from crude oil contaminated soil in Ilaje, Ondo state, Nigeria (2015), Open Microbiol. J., 9, 84-90 .
[Guo 2015] Guo, G.; Fang, T.; Wang, C.; Huang, Y.; Tian, F.; Cui, Q.; Wang, H. Isolation and characterization of two novel halotolerant catechol 2,3-dioxygenases from a halophilic bacterial consortium (2015), Sci. Rep., 5, 17603 .
[Hupert-Kocurek 2014b] Hupert-Kocurek, K.; Wojcieszylska, D.; Guzik, U. Activity of a carboxyl-terminal truncated form of catechol 2,3-dioxygenase from Planococcus sp. S5 (2014), Sci. World J., 2014, 598518 .
[Muthu 2018] Muthu, M.; Ophir, Y.; Macdonald, L.J.; Vaidya, A.; Lloyd-Jones, G. Versatile catechol dioxygenases in Sphingobium scionense WP01T (2018), Antonie van Leeuwenhoek, 111, 2293-2301 .
[Bauri 2022] Bauri, S.; Sen, M.; Das, R.; Mondal, S. In-silico investigation of the efficiency of microbial dioxygenases in degradation of sulfonylurea group herbicides (2022), Bioremediat. J., 26, 76-87 .
[Liu 2019] Liu, Z.; Zhang, Y.; Bian, C.; Xia, T.; Gao, Y.; Zhang, X.; Wang, H.; Ma, H.; Hu, Y.; Wang, X. Highly sensitive microbial biosensor based on recombinant Escherichia coli overexpressing catechol 2,3-dioxygenase for reliable detection of catechol (2019), Biosens. Bioelectron., 126, 51-58 .
[Zhao 2019] Zhao, Y.; Duan, W.; Xu, M.; Wu, P.; Xiao, L.; Ma, T.; Chao, Q. Integration and expression of catechol-2,3-dioxygenase gene in pyrene degrading bacteria genome (2019), Huan Jing Ke Xue, 13, 232-237 .
[Hassan 2017] Hassan, H.A.; Aly, A.A. Isolation and characterization of three novel catechol 2,3-dioxygenase from three novel haloalkaliphilic BTEX-degrading Pseudomonas strains (2017), Int. J. Biol. Macromol., 106, 1107 .
[Xi 2018] Xi, L.; Liu, D.; Wang, L.; Qiao, N.; Liu, J. Catechol 2,3-dioxygenase from a new phenolic compound degrader Thauera sp. K11 purification and biochemical characterization (2018), J. Basic Microbiol., 58, 255-262 .
[Zeng 2020] Zeng, X.H.; Du, H.; Zhao, H.M.; Xiang, L.; Feng, N.X.; Li, H.; Li, Y.W.; Cai, Q.Y.; Mo, C.H.; Wong, M.H.; He, Z.L. Insights into the binding interaction of substrate with catechol 2,3-dioxygenase from biophysics point of view (2020), J. Hazard. Mater., 391, 122211 .
[Li 2021] Li, J.; Li, Z.; Cao, M.; Liu, J. Expression and characterization of catechol 1,2-dioxygenase from Oceanimonas marisflavi 102-Na3 (2021), Protein Expr. Purif., 188, 105964 .
[Adewale 2021] Adewale, P.; Lang, A.; Huang, F.; Zhu, D.; Sun, J.; Ngadi, M.; Yang, T.C. A novel Bacillus ligniniphilus catechol 2,3-dioxygenase shows unique substrate preference and metal requirement (2021), Sci. Rep., 11, 23982 .